Glycolysis in Streptococcus pyogenes serotype M5 (strain Manfredo)

Class: Carbohydrate degradation

Sub-pathway: D-glyceraldehyde 3-phosphate and glycerone phosphate from D-glucose
Step 2 of 4: Glucose-6-phosphate isomerase, gene pgi (SpyM50167), UniProt A2RCD9, EC 5.3.1.9
  alpha-D-glucose 6-phosphate = beta-D-fructose 6-phosphate [RHEA:11816]
  Location: Cytoplasm
  Evidence for the pathway: by sequence model
Step 3 of 4: ATP-dependent 6-phosphofructokinase, gene pfkA (SpyM50812), UniProt A2RE65, EC 2.7.1.11
  beta-D-fructose 6-phosphate + ATP = beta-D-fructose 1,6-bisphosphate + ADP + H(+) [RHEA:16109]
  Cofactors: Mg(2+)
  Regulation: Allosterically activated by ADP and other diphosphonucleosides, and allosterically inhibited by phosphoenolpyruvate.
  Location: Cytoplasm
  Function: Catalyzes the phosphorylation of D-fructose 6-phosphate to fructose 1,6-bisphosphate by ATP, the first committing step of glycolysis.
  Evidence for the pathway: by sequence model

Sub-pathway: D-glyceraldehyde 3-phosphate from glycerone phosphate
Step 1 of 1: Triosephosphate isomerase, gene tpiA (SpyM51354), UniProt A2RFQ3, EC 5.3.1.1
  D-glyceraldehyde 3-phosphate = dihydroxyacetone phosphate [RHEA:18585]
  Location: Cytoplasm
  Evidence for the pathway: by sequence model

Sub-pathway: pyruvate from D-glyceraldehyde 3-phosphate
Step 2 of 5: Phosphoglycerate kinase, gene pgk (SpyM50252), UniProt A2RCM1, EC 2.7.2.3
  (2R)-3-phosphoglycerate + ATP = (2R)-3-phospho-glyceroyl phosphate + ADP [RHEA:14801]
  Location: Cytoplasm
  Evidence for the pathway: by sequence model
Step 3 of 5: 2,3-bisphosphoglycerate-dependent phosphoglycerate mutase, gene gpmA (SpyM50696), UniProt A2RDV4, EC 5.4.2.11
  (2R)-2-phosphoglycerate = (2R)-3-phosphoglycerate [RHEA:15901]
  Function: Catalyzes the interconversion of 2-phosphoglycerate and 3-phosphoglycerate.
  Evidence for the pathway: by sequence model
Step 4 of 5: Enolase, gene eno (SpyM51248), UniProt A2RFE3, EC 4.2.1.11
  (2R)-2-phosphoglycerate = phosphoenolpyruvate + H2O [RHEA:10164]
  Cofactors: Mg(2+)
  Location: Cytoplasm. Secreted. Cell surface
  Evidence for the pathway: by sequence model
